4-(4-(2-(n-butoxy)ethoxy)-5-methylthiazol-2-yl)-2-fluorobenzoic acid
organism not stated, Comparative Toxicogenomics Database, MeSH C507711

4-(4-(2-(n-butoxy)ethoxy)-5-methylthiazol-2-yl)-2-fluorobenzoic acid results in decreased activity of protein:
- AKR1B10 (PMID 23220004)
